Left side:
- (3R)-hydroxy-(11Z,14Z)-eicosadienoyl-CoA [(3R,11Z,14Z)-3-hydroxyicosadienoyl-CoA(4−)]: CHEBI:76408; formula C41H66N7O18P3S, charge -4; SMILES CCCCC/C=C\C/C=C\CCCCCCC[C@@H](O)CC(=O)SCCNC(=O)CCNC(=O)[C@H](O)C(C)(C)COP(=O)([O-])OP(=O)([O-])OC[C@H]1O[C@@H](n2cnc3c(N)ncnc32)[C@H](O)[C@@H]1OP(=O)([O-])[O-]
Right side:
- (2E,11Z,14Z)-eicosatrienoyl-CoA [(2E,11Z,14Z)-icosatrienoyl-CoA(4−)]: CHEBI:76409; formula C41H64N7O17P3S, charge -4; SMILES CCCCC/C=C\C/C=C\CCCCCCC/C=C/C(=O)SCCNC(=O)CCNC(=O)[C@H](O)C(C)(C)COP(=O)([O-])OP(=O)([O-])OC[C@H]1O[C@@H](n2cnc3c(N)ncnc32)[C@H](O)[C@@H]1OP(=O)([O-])[O-]
- H2O [water]: CHEBI:15377; formula H2O, charge 0; SMILES O
Reaction SMILES (left to right): CCCCC/C=C\C/C=C\CCCCCCC[C@@H](O)CC(=O)SCCNC(=O)CCNC(=O)[C@H](O)C(C)(C)COP(=O)([O-])OP(=O)([O-])OC[C@H]1O[C@@H](N2C=NC3=C2N=CN=C3N)[C@H](O)[C@@H]1OP(=O)([O-])[O-]>>CCCCC/C=C\C/C=C\CCCCCCC/C=C/C(=O)SCCNC(=O)CCNC(=O)[C@H](O)C(C)(C)COP(=O)([O-])OP(=O)([O-])OC[C@H]1O[C@@H](N2C=NC3=C2N=CN=C3N)[C@H](O)[C@@H]1OP(=O)([O-])[O-].[H]O[H]
Status: approved, chemically balanced.

Literature: PMID:18554506

These participants make up RHEA:39303: (3R)-hydroxy-(11Z,14Z)-eicosadienoyl-CoA = (2E,11Z,14Z)-eicosatrienoyl-CoA + H2O
Gene Ontology function: GO:0080023 (2E)-enoyl-CoA hydratase activity
Specific form of: a long-chain (3R)-hydroxyacyl-CoA = a long-chain (2E)-enoyl-CoA + H2O (RHEA:78931)
